Necrototic pathway
Molecular Pathways: The Necrosome – A Target for Cancer Therapy. Lena Seifert, et al. Clin Cancer Res. ;23(5):1132-1136. PMC5334358, F1

The necrototic pathway

Candidate Homo sapiens genes, from OCR of the figure and alias matching: TRAF2, TRAF5, CYLD, SAP130, S100A9, HMGB1, FADD, TRADD
Candidate Mus musculus genes, from OCR of the figure and alias matching: Traf2, Traf5, Cyld, Sap130, S100a9, Hmgb1, Fadd, Tradd
